Synthesis, De Novo Fatty Acid (FA) leads to Accumulation, Triglyceride
Key event relationship 110, AOP-Wiki
Upstream event: Synthesis, De Novo Fatty Acid (FA)
Downstream event: Accumulation, Triglyceride

Taxa (evidence): human (moderate), Mus musculus (moderate)
Life stages: Adult (high), Juvenile (moderate)
Sex: Unspecific (moderate)

Part of:
- LXR activation leading to hepatic steatosis (AOP 34)
- Liver X Receptor (LXR) activation leads to liver steatosis (AOP 518)

Description:
De novo fatty acid synthesis is a main pathway broadly accepted as a mechanism for accumulation of triglycerides in cells. Chemical stressors or alteration of gene expression levels can trigger increased fatty acid influx, as well as changes to membrane permeability and membrane proteins that facilitate fatty acid transport.

Evidence collection:
This KER was identified as part of an Environmental Protection Agency effort to represent putative AOPs from peer-reviewed literature which were heretofore unrepresented in the AOP-Wiki. Support for this KER is referenced in publications cited in the originating work of Landesmann et al. (2012) and Negi et al. (2021).

Biological plausibility:
The biological plausibility linking increased fatty acid synthesis to accumulation of triglycerides is strong, as a main pathway conserved across taxa.

Empirical evidence:
Species | Duration | Dose | Increased FA synthesis? | Increased triglyceride? | Summary | Citation
Human (Homo sapiens), lab mice (Mus musculus) | Up to 7 days | 1 μM, 5 μM, and 10 uM T0901317, T0314407 (LXR agonists) for HEK293 cells, 5, 50 mg/kg bdwt T0901317 for mice | Yes | Yes | Increased CYP7A1, SCD-1, and SREBP-1 gene expression vs control in HEK293 cells and C57BL/6 mice, genes linked with fatty acid synthesis, with correlated increases in triglycerides, phospholipids, and HDL cholesterol in a dose-dependent manner. | Schultz et al. (2000)
Lab mice (Mus mucsculus) | 4 days | 10 mg/kg/day T0901317 (LXR agonist) | Yes | Yes | Lab mice exposed to 10 mg/kg/day T0901317 had increased gene expression of SRBEP, ACC, FAS, genes linked with fatty acid synthesis, and correlated increased triglycerides, cholesterol, fatty acid. | Grefhorst et al. (2002)
Human (Homo sapiens), lab rat (Rattus norvegicus) | 96 hours | 0.3, 3, 30 nm Insulin plus 2 uM GW3965 (LXR agonist) | Yes | Yes | Increased SREBP-1c, FASN, SCD1 gene expression vs control in human and rat cells, with correlated increases in fatty acid synthesis, pointing to increased de novo lipogenesis, in a dose-dependent manner. | Kotokorpi et al. (2007)
In empirical studies, the link between increased fatty acid synthesis and accumulation of triglycerides is generally inferred.
Increased expression of genes and/or signaling molecules known to facilitate fatty acid synthesis, and corresponding increases in triglyceride content in cells, are correlated to show evidence that increases are due to increased synthesis rather than alternative pathways. Angrish et al. (2016) review genes, signaling molecules, and chemical stressors linked to increased fatty acid synthesis, as well as other pathways leading to accumulation of triglycerides in cells.

Taxonomic applicability:
Life Stage: All life stages with a liver. Older individuals are more likely to manifest this adverse outcome pathway (adults > juveniles) due to accumulation of triglycerides.
Sex: Applies to both males and females.
Taxonomic: Appears to be present broadly in vertebrates, with most representative studies in mammals (humans, lab mice, lab rats).

References:
Angrish, M.M., Kaiser, J.P., McQueen, C.A., and Chorley, B.N. 2016. Tipping the balance: Hepatotoxicity and the 4 apical key events of hepatic steatosis. Toxicological Sciences 150(2): 261–268.
Grefhorst, A., Elzinga, B.M., Voshol, P.J., Plösch, T., Kok, T., Bloks, V.W., van der Sluijs, F.H., Havekes, L.M., Romijn, J.A., Verkade, H.J., and Kuipers, F. 2002. Stimulation of Lipogenesis by Pharmacological Activation of the Liver X Receptor Leads to Production of Large, Triglyceride-rich Very Low Density Lipoprotein Particles. The Journal of Biological Chemistry 277(37): 34182–34190.
Kotokorpi, P., Ellis, E., Parini, P., Nilsson, L.-M., Strom, S., Steffensen, K.R., Gustafsson, J.-A., and Mode, A. 2007. Physiological Differences between Human and Rat Primary Hepatocytes in Response to Liver X Receptor Activation by 3-[3-[N-(2-Chloro-3-trifluoromethylbenzyl)-(2,2-diphenylethyl)amino]propyloxy]phenylacetic Acid Hydrochloride (GW3965). Molecular Pharmacology 72(4): 947-955.
Landesmann, B., Goumenou, M., Munn, S., and Whelan, M. 2012. Description of Prototype Modes-of-Action Related to Repeated Dose Toxicity. European Commission Report EUR 25631, 49 pages. https://op.europa.eu/en/publication-detail/-/publication/d2b09726-8267-42de-8093-8c8981201d65/language-en
Negi, C.K., Bajard, L., Kohoutek, J., and Blaha, L. 2021. An adverse outcome pathway based in vitro characterization of novel flame retardants-induced hepatic steatosis. Environmental Pollution 289: 117855.
Schultz, J.R., Tu, H., Luk, A., Repa, J.J., Medina, J.C., Li, L., Schwendner, S., Wang, S., Thoolen, M., Mangelsdorf, D.J., Lustig, K.D., and Shan, B. 2000. Role of LXRs in control of lipogenesis. Genes and Development 14:2831–2838.